oxamyl
Homo sapiens, Comparative Toxicogenomics Database, MeSH C011960

Oxamyl results in decreased activity of protein:
- ACHE (PMID 21251949)
- PARK7 (PMID 36842454)

Oxamyl metabolite affects the activity of protein:
- TP53 (PMID 35435491)

Interactions in context:
- oxamyl inhibits the reaction [Estradiol results in increased activity of ESR1 protein] (PMID 9126867)
- oxamyl inhibits the reaction [Progesterone results in increased activity of PGR protein] (PMID 9126867)
- [Calcium results in increased activity of PON1 protein] which results in decreased susceptibility to oxamyl (PMID 27132127)
- [Egtazic Acid results in decreased activity of PON1 protein] which results in increased susceptibility to oxamyl (PMID 27132127)
